Organism: Mycobacterium tuberculosis H37Rv
Source: Abasy Atlas

Targets (24):
- Rv0093c, membrane protein: weak evidence
- Rv2451, proline/serine-rich protein: weak evidence
- vapC37, ribonuclease VapC37: weak evidence
- Rv1958c, hypothetical protein: weak evidence
- PPE7, PPE family protein PPE7: weak evidence
- relE, toxin RelE: weak evidence
- Rv0516c, anti-anti-sigma factor: weak evidence
- Rv3026c, hypothetical protein: weak evidence
- Rv0345, hypothetical protein: weak evidence
- Rv0724A: weak evidence
- Rv3798, insertion sequence element IS1557 transposase: weak evidence
- Rv3346c, transmembrane protein: weak evidence
- Rv3642c, hypothetical protein: weak evidence
- Rv3294c, hypothetical protein: weak evidence
- Rv3485c, short-chain type dehydrogenase/reductase: weak evidence
- Rv1225c, hypothetical protein: weak evidence
- fbpC, diacylglycerol acyltransferase/mycolyltransferase Ag85C: weak evidence
- Rv3486, hypothetical protein: weak evidence
- vapC41, ribonuclease VapC41: weak evidence
- Rv1996, universal stress protein: weak evidence
- Rv0380c, RNA methyltransferase: weak evidence
- Rv1105: weak evidence
- Rv3096, hypothetical protein: weak evidence
- rpfE, resuscitation-promoting factor RpfE: weak evidence

Regulon: higA2 regulon
